MNXR166867: reaction in the MetaNetX namespace

Reaction: a 1-acyl-sn-glycero-3-phosphocholine + (9Z)-octadecenoyl-CoA = CoA + a 1-acyl-2-(9Z)-octadecenoyl-sn-glycero-3-phosphocholine
Not balanced or not checked.

The same reaction in each source database:
- Rhea 33359: a 1-acyl-sn-glycero-3-phosphocholine + (9Z)-octadecenoyl-CoA = a 1-acyl-2-(9Z)-octadecenoyl-sn-glycero-3-phosphocholine + CoA
